MNXR146255: all-trans-retinol dehydrogenase (NAD(+))

Reaction: retinal + H(+) + NADPH = NADP(+) + retinol
Mass and charge balanced.
Compounds:
- retinal (MNXM1105989; chebi:15035), C20H28O, charge 0, SMILES CC(C=CC=C(C)C=CC1=C(C)CCCC1(C)C)=CC=O
- H(+) (MNXM1; mnx:PROTON), H, charge 1, SMILES [H+]
- NADPH (MNXM738702; chebi:57783), C21H26N7O17P3, charge -4, SMILES NC(=O)C1=CN([C@@H]2O[C@H](COP(=O)([O-])OP(=O)([O-])OC[C@H]3O[C@@H](N4C=NC5=C4N=CN=C5N)[C@H](OP(=O)([O-])[O-])[C@@H]3O)[C@@H](O)[C@H]2O)C=CC1
- NADP(+) (MNXM5; chebi:58349), C21H25N7O17P3, charge -3, SMILES NC(=O)C1=CC=C[N+]([C@@H]2O[C@H](COP(=O)([O-])OP(=O)([O-])OC[C@H]3O[C@@H](N4C=NC5=C4N=CN=C5N)[C@H](OP(=O)([O-])[O-])[C@@H]3O)[C@@H](O)[C@H]2O)=C1
- retinol (MNXM729111; chebi:50211), C20H30O, charge 0, SMILES CC(C=CC1=C(C)CCCC1(C)C)=CC=CC(C)=CCO
EC numbers: 1.1.1.105 (all-trans-retinol dehydrogenase (NAD(+))); 1.1.1.2 (alcohol dehydrogenase (NADP(+))); 1.1.1.21 (aldose reductase)

The same reaction in each source database:
- SABIO-RK 9941: H+ + NADPH + all-trans-Retinal = NADP+ + Retinol
